Increase, Cell death leads to Decrease, Growth
Key event relationship 2215, AOP-Wiki
Upstream event: Increase, Cell death
Downstream event: Decrease, Growth

Part of:
- Mitochondrial ATP synthase antagonism leading to growth inhibition (2) (AOP 291)